Acofriose
KEGG compound C22242
Also called: D-Acofriose; 3-O-Methyl-D-rhamnose

## Properties
Formula: C7H14O5
Exact mass: 178.0841
Mol weight: 178.18

## Cross-references
PubChem: 405226433
PDB-CCD: UBH[PDBj]
